RPS9 (Homo sapiens): relations recorded in Comparative Toxicogenomics Database
Pathway Commons computed the links between genes from records about chemicals. Many just mean that two genes share a chemical or a treatment in the cited papers.

RPS9 has its expression controlled by FGF2 [PMID 37664457].
RPS9 has its state changed by AQP7 [PMID 11972053, 32406909]; AQP9 [PMID 11972053, 19341753, 32406909]; AS3MT [PMID 28537708, 32406909]; CTSL [PMID 23968587, 32406909]; GSTO1 [PMID 16930657, 32406909]; OGA; PNP [PMID 12928150, 19248796, 32406909]; SLCO1B1 [PMID 16479312, 32406909].
RPS9 is affected by 17beta-estradiol [PMID 23019147, 32145629]; 17beta-hydroxy-17-methylestra-4,9,11-trien-3-one [PMID 17220478]; 2,2',4,4'-Tetrabromodiphenyl ether [PMID 31675489]; 2,4,6-tribromophenol [PMID 31675489]; 2,4-dibromophenyl 2,4,6-tribromophenyl ether [PMID 31675489]; 3,3',5,5'-tetrabromobisphenol A [PMID 31675489]; 4,4'-sulfonyldiphenol [PMID 34186270]; Arsenic Trioxide [PMID 25419056]; Bisphenol B [PMID 34186270]; CGP 52608 [PMID 28238834]; Cuprizon [PMID 34122009]; Delta(9)-tetrahydrocannabinol [PMID 15454482]; aflatoxin B1 [PMID 27153756]; arsenite(3-) [PMID 32406909]; artenimol; atrazine [PMID 22378314]; benzo[a]pyrene [PMID 27901495]; bisphenol A [PMID 33376534, 37567409]; bisphenol F [PMID 34186270]; cadmium atom [PMID 35301059]; chloropicrin [PMID 26352163, 28476498]; cocaine [PMID 15009677]; coumarin [PMID 35688186]; enzyme inhibitor [PMID 23301498]; haloperidol [PMID 34122009].
RPS9 is affected by hydralazine [PMID 17183730]; hydrogen peroxide [PMID 12419474]; ivermectin [PMID 32959892]; lead(0) [PMID 28903495]; ribonucleotide; sodium arsenite [PMID 30528433]; valproic acid [PMID 17183730, 29154799]; zoledronic acid [PMID 20977926].
RPS9 is in a complex with G3BP1; NDRG1; RORA.